MNXR104611: Succinate:aspartate antiporter (periplasm)

Reaction: L-aspartate (MNXM1364497) [side 1] + succinate (MNXM25) [side 2] = L-aspartate (MNXM1364497) [side 2] + succinate (MNXM25) [side 1]
Mass and charge balanced. Transport between compartments.
Compounds:
- L-aspartate (MNXM1364497; chebi:29991), C4H6NO4, charge -1, SMILES [NH3+][C@@H](CC(=O)[O-])C(=O)[O-]
- succinate (MNXM25; chebi:30031), C4H4O4, charge -2, SMILES O=C([O-])CCC(=O)[O-]

The same reaction in each source database:
- BiGG SUCASPtpp (Succinate:aspartate antiporter (periplasm)): L-Aspartate [cytosol] + Succinate [periplasm] = Succinate [cytosol] + L-Aspartate [periplasm]
- MetaCyc TRANS-RXN-106A (aspartate:succinate antiport): succinate [inside] + L-aspartate [outside] <=> L-aspartate [inside] + succinate [outside]
- Rhea 29343: L-aspartate(in) + succinate(out) = L-aspartate(out) + succinate(in)
- ModelSEED rxn29025 (TRANS-RXN-106A.cp; aspartate:succinate antiport): Succinate [inside] + L-Aspartate [outside] = Succinate [outside] + L-Aspartate [inside]
